Curated chemical-gene interactions, Comparative Toxicogenomics Database
Organism: Homo sapiens

Interactions in context:
- [prochloraz co-treated with Chlorpyrifos co-treated with the compound] results in increased expression of CYP19A1 mRNA (PMID 25233012)

Compound: triflusulfuron-methyl (MeSH C413391)
